Pathway figure: JAK/STAT pathway in response to IFNA
Paper: A paradigm shift in the treatment of patients with polycythemia vera. The initial early use of recombinant interferon-alpha. Richard T. Silver, et al. Leukemia. 2026 Apr 8;40(6). PMC13233307, F1
Candidate Homo sapiens genes, from OCR of the figure and alias matching: JAK1, TYK2, SOCS1, STAT1, STAT2, IRF9

Caption: IFN binds to the receptor and activates JAK1 and TYK2 with subsequent activation of the STATs by phosphorylation. The phosphorylated STATs and IRF9 form the transcription complex ISGF3, which after translocation to the nucleus activates hundreds of ISGs, including IRF9, Mx2 and SOCS1. With permission from Kalra P,Brandl J, Gaub T, Niederalt C, Lippert JSahle S et al. Quantitative systems pharmacology of interferon alpha administration: A multi-scale approach. Plos One 2019, 14(2):e0209587.PMID:30759154, PMCID: PMC6374012
